# AT1G34490, putative long-chain-alcohol O-fatty-acyltransferase 10 (Arabidopsis thaliana)

Lipid-related gene in the LIPID MAPS Proteome Database (LMP011208). Gene ID 840351. UniProt Q3ED15.

Synonyms: F12K21.28
Alternate names: putative long-chain-alcohol O-fatty-acyltransferase 10
EC Number: 2.3.1.75
Catalytic Activity: Acyl-CoA + a long-chain alcohol = CoA + a long-chain ester.
Function: Catalyzes the final step in the synthesis of long-chain linear esters (waxes). {ECO:0000250}.
Similarity: Belongs to the wax synthase family. {ECO:0000305}.
Subcellular Location: Membrane {ECO:0000305}; Multi-pass membrane protein {ECO:0000305}.
BioCyc pathways: cuticular wax biosynthesis; wax esters biosynthesis I
GO function: long-chain-alcohol O-fatty-acyltransferase activity (IEA)
GO process: lipid metabolic process (IEA)
GO component: integral component of membrane (IEA)
Domains: Wax synthase